Regulator: linagliptin
Type: chemical
Organism: Homo sapiens
Identifier: CHEBI:68610

Targets:
linagliptin (chemical) down-regulates the activity of DPP4 by chemical inhibition. PMID 18052023